EC 1.17.4.4: vitamin-K-epoxide reductase (warfarin-sensitive) (BRENDA) (part 5 of 7)

Post-translational modification:
- glycoprotein (VKORC1has a consensus sequence for glycosylation); Rattus norvegicus [Wajih 2006]
- glycoprotein (in vitro glycosylation mapping); Homo sapiens [Tie 2012]

Variants:
- VKORC1 contains missense mutations in the two heritable human diseases: combined deficiency of vitamin-K-dependent clotting factors type 2 (VKCFD2, Online Mendelian Inheritance in Man 607473) and resistance to coumarin-type anticoagulant drugs (warfarin resistance, WR, Online Mendelian Inheritance in man 122700); Homo sapiens [Rost 2004]
- VKORC1 gene polymorphisms are associated with warfarin dose requirements in Turkish patients; Homo sapiens [Oner Ozgon 2008]
- allelic mutations in the orthologous gene can cause warfarin resistance; Rattus norvegicus [Oldenburg 2006]
- allelic mutations in the orthologous gene of VKORC1 can cause warfarin resistance; Mus musculus [Oldenburg 2006]
- construction of warfarin-resistant VKORC1 variants following naturally occuring mutations in patients; Homo sapiens [Fregin 2013]
- deficient enzyme mutants cause VKCFD2 disease phenotype; Homo sapiens [Oldenburg 2006]
- enzyme overexpression stimulates cell proliferation, while inhibition of enzyme expression by antisense constructs reduces it, overview; Homo sapiens [Wang 2005]
- expression of the enzyme in HEK-293 cells significantly improves carboxylation in a HEK-293 cell line overexpressing factor X; Homo sapiens [Sun 2005]
- genetic variation in the vitamin K epoxide reductase gene is associated with variation in plasma phylloquinone concentrations; Homo sapiens [Crosier 2009]
- in vitro expression of VKORC1 gene constructs, including coding region and promoter, fails to reveal any genotype effect on transcription and mRNA processing; Homo sapiens [Wang 2008]
- knockout of endogenous VKOR activity, i.e. VKOR and VKORC1L1 enzymes, in HEK-293 cells by transcription activator-like effector nucleases (TALENs)-mediated genome editing, overview. VKOR knockout cells regained KO reductase activity through VKORC1L1 after culturing for several generations (Figure 3A). In addition, this activity is sensitive to warfarin inhibition as the wild-type cells; Homo sapiens [Tie 2013]
- mutations in VKORC1 cause 2 distinctive phenotypes: a homozygous missense mutation in the VKORC1 gene leads to combined deficiency of vitamin Kdependent coagulation factors type 2, VKCFD2, and heterozygous missense mutations are responsible for hereditary warfarin resistance, expression of the enzyme in HEK-293 cells significantly improves carboxylation in a HEK-293 cell line overexpressing factor X; Homo sapiens [Oldenburg 2005]
- patient with warfarin resistance due to a 383T>G transition in exon 2 of the VKORC1 gene, patient is heterozygous for the mutation; Homo sapiens [Ainle 2008]
- siRNA silencing of VKOR complex subunit PDI; Rattus norvegicus [Wajih 2006]
- A143V (mutant shows about 140% relative VKOR activity as compared to the wild type enzyme); Rattus norvegicus [Rost 2009]
- A26P (naturally occuring mutation, located within the first transmembrane domain (TMD1), the mutation causes a 60fold increased IC50 value for warfarin inhibition, while the inhibition potency of inhibitor VK-M-COT to the warfarin-resistant VKOR mutation is similar to that of wild-type VKOR); Homo sapiens [Chen 2021]
- A26P (the IC50 ratio of wild-type to mutant enzyme is 49.6); Homo sapiens [Czogalla 2013]
- A26S (mutant shows about 70% relative VKOR activity as compared to the wild type enzyme); Mus musculus [Rost 2009]
- A26T (mutant shows about 60% relative VKOR activity as compared to the wild type enzyme); Rattus norvegicus [Rost 2009]
- A26T (the IC50 ratio of wild-type to mutant enzyme is 3.0); Homo sapiens [Czogalla 2013]
- A26T (the mutation has only a moderate effect on VKOR activity with a reduction to approximately 56% of wild type activity); Rattus norvegicus [Rost 2009]
- A48T (mutant shows about 120% relative VKOR activity as compared to the wild type enzyme); Mus musculus [Rost 2009]
- C101A (formation of of a high-molecular-weight complex that is positive for thiol-disulfide oxidoreductase MdbA and vitamin K epoxide reductase); Actinomyces oris [Luong 2017]
- C1173T (a single nucleotide polymorphism, SNP, for haplotypes associated with a lower oral anticoagulant dose requirement); Homo sapiens [Hatch 2006]
- C1173T (natural genetic polymorphism of the enzyme in a Chinese and a Caucasian population, genotyping, the exchange for T at position 1173 in asian patients results in a phenotype with higher sensitivity to oral anticoagulants, overview); Homo sapiens [Larramendy-Gozalo 2006]
- C132A (mutation eliminates enzymatic activity in conversion of vitamin K to vitamin K hydroquinone); Homo sapiens [Jaenecke 2015]
- C132A (no catalytic activity, part of CXXC motif); Homo sapiens [Jin 2007]
- C135A (impairs warfarin binding); Homo sapiens [Shen 2017]
- C135A (mutation eliminates enzymatic activity in conversion of vitamin K to vitamin K hydroquinone); Homo sapiens [Jaenecke 2015]
- C135A (no catalytic activity, part of CXXC motif); Homo sapiens [Jin 2007]
- C16A (40% of wild-type activity); Homo sapiens [Jin 2007]
- C16A (about 85% of wild-type activity in conversion of vitamin K to vitamin K hydroquinone. Mutant enzyme retains 40% of the wild-type activityin conversion of vitamin K to vitamin K hydroquinone); Homo sapiens [Jaenecke 2015]
- C43A (35% of wild-type activity. C43 can form a disulfide bond with C51); Homo sapiens [Jin 2007]
- C43A (about 75% of wild-type activity in conversion of vitamin K to vitamin K hydroquinone. Mutant enzyme retains 25% of the wild-type activityin conversion of vitamin K to vitamin K hydroquinone); Homo sapiens [Jaenecke 2015]
- C43A (naturally occuring mutant, active in presence of DTT, which helps to bypass C43); Homo sapiens [Van Horn 2013]
- C43A (site-directed mutagenesis, the mutant shows vitamin K epoxide reduction activity similar to the wild-type enzyme, but only with the membrane-permeant reductant DTT, no mutant activity with thioredoxin as reductant); Homo sapiens [Rishavy 2011]
- C43A/C51A (112% of wild-type activity); Homo sapiens [Jin 2007]
- C43A/C51A (about 50% of wild-type activity in conversion of vitamin K to vitamin K hydroquinone. The deletion mutant enzyme retains 85% of the wild-type activity in the conversion of vitamin K 2,3-epoxide to vitamin K); Homo sapiens [Jaenecke 2015]
- C43A/C51A (site-ddirected mutagenesis); Homo sapiens [Wu 2018]
- C43A/C51A (site-directed mutagenesis, the mutation has a minor effect on VKOR activity, the mutant of the altered four-transmembrane domain form of VKOR is more active than the wild-type three-transmembrane domain enzyme); Homo sapiens [Tie 2012]
- C51A (95% of wild-type activity. C43 can form a disulfide bond with C51); Homo sapiens [Jin 2007]
- C51A (mutant enzyme retains essentially wild-type activity in conversion of vitamin K to vitamin K hydroquinone); Homo sapiens [Jaenecke 2015]
- C51A (naturally occuring mutant, active in presence of DTT, which helps to bypass C43); Homo sapiens [Van Horn 2013]
- C51A (site-directed mutagenesis, the mutant shows vitamin K epoxide reduction activity similar to the wild-type enzyme, but only with the membrane-permeant reductant DTT, no mutant activity with thioredoxin as reductant); Homo sapiens [Rishavy 2011]
- C51A (site-directed mutagenesis, the mutation has a minor effect on VKOR activity, the mutant of the altered four-transmembrane domain form of VKOR is more active than the wild-type three-transmembrane domain enzyme); Homo sapiens [Tie 2012]
- C6009T (naturally occuring single nucleotide polymorphism); Homo sapiens [Rettie 2006]
- C6484T (naturally occuring single nucleotide polymorphism); Homo sapiens [Rettie 2006]
- C85A (100% of wild-type activity); Homo sapiens [Jin 2007]
- C85A (about 55% of wild-type activity in conversion of vitamin K to vitamin K hydroquinone. Mutant enzyme retains 105% of the wild-type activityin conversion of vitamin K to vitamin K hydroquinone); Homo sapiens [Jaenecke 2015]
- C96A (45% of wild-type activity); Homo sapiens [Jin 2007]
- C96A (about 50% of wild-type activity in conversion of vitamin K to vitamin K hydroquinone. Mutant enzyme retains 40% of the wild-type activityin conversion of vitamin K to vitamin K hydroquinone); Homo sapiens [Jaenecke 2015]
- D36G (the IC50 ratio of wild-type to mutant enzyme is 3.2); Homo sapiens [Czogalla 2013]
- D36Y (the IC50 ratio of wild-type to mutant enzyme is 3.8); Homo sapiens [Czogalla 2013]
- DELTAC43-C51 (85% of wild-type activity); Homo sapiens [Jin 2007]
- DELTAC43-C51 (about 50% of wild-type activity in conversion of vitamin K to vitamin K hydroquinone. The deletion mutant enzyme retains 112% of the wild-type activity in the conversion of vitamin K 2,3-epoxide to vitamin K); Homo sapiens [Jaenecke 2015]
- E37G (mutant shows about 75% relative VKOR activity as compared to the wild type enzyme); Mus musculus [Rost 2009]
- E67K (the mutant shows a reduced vitamin K epoxide turnover of about 33% compared to the wild type protein, and has no effect on warfarin sensitivity in vitro); Rattus norvegicus [Rost 2009]
- F55A (naturally occuring mutation, located in the loop region between TMD1 and TMD2, the mutation causes a 417fold increased IC50 value for warfarin inhibition, while the inhibition potency of inhibitor VK-M-COT to the warfarin-resistant VKOR mutation is similar to that of wild-type VKOR); Homo sapiens [Chen 2021]
- F55G (site-directed mutagenesis, the nonconservative mutant is predicted to be inactive by molecular modeling analyses); Homo sapiens [Chatron 2020]
- F55Y (site-directed mutagenesis, the conservative mutant is expected to be active by molecular modeling analyses, molecular docking of vitK1E to the F55G mutant); Homo sapiens [Chatron 2020]
- F63C (the mutation reduces the VKOR activity to about 30% of normal); Rattus norvegicus [Rost 2009]
- F83G (site-directed mutagenesis, the nonconservative mutant is predicted to be inactive by molecular modeling analyses, a loss of hydrogen bonds to S52 and S81 induced by the F83G mutation leads to a rotation of vitK1E away from the active site, also facing TM2); Homo sapiens [Chatron 2020]
- G2653C (naturally occuring single nucleotide polymorphism); Homo sapiens [Rettie 2006]
- G3673A (naturally occuring single nucleotide polymorphism); Homo sapiens [Rettie 2006]
- G6853C (naturally occuring single nucleotide polymorphism); Homo sapiens [Rettie 2006]
- G6R (site-directed mutagenesis, the mutant shows altered membrane topology compared to the wild-type enzyme); Homo sapiens [Tie 2012]
- G71A (the IC50 ratio of wild-type to mutant enzyme is 5.1); Homo sapiens [Czogalla 2013]
- G9041A (naturally occuring single nucleotide polymorphism); Homo sapiens [Rettie 2006]
- G9R (site-directed mutagenesis, the mutant shows altered membrane topology compared to the wild-type enzyme); Homo sapiens [Tie 2012]
- H28Q (the IC50 ratio of wild-type to mutant enzyme is 2.9); Homo sapiens [Czogalla 2013]
- I123N (naturally occuring mutant); Homo sapiens [Van Horn 2013]
- I123N (the IC50 ratio of wild-type to mutant enzyme is 8.5); Homo sapiens [Czogalla 2013]
- I141V (mutant shows about 45% relative VKOR activity as compared to the wild type enzyme); Rattus norvegicus [Rost 2009]
- I86P (mutation has only a minor effect on the activity of wild-type enzyme, but it has a dramatic effect on the activity of the VKOR-CM mutant (a mutant with mutations in the charged residues flanking transmembrane domain 1), decreasing its activity to about 10%); Homo sapiens [Sinhadri 2017]
- I90L (mutant shows about 90% relative VKOR activity as compared to the wild type enzyme); Rattus norvegicus [Rost 2009]
- K30L (site-directed mutagenesis, the mutation close to the transmembrane domain 1 leads to altered membrane topology compared to the wild-type enzyme); Homo sapiens [Tie 2012]
- L120Q (naturally occuring mutant, resitant to warfarin and other anticoagulants); Rattus norvegicus [Hodroge 2011]
- L120Q (naturally occuring mutant, the mutant rat is resistant to some anticoagulants); Rattus norvegicus [Hodroge 2011]
- L120Q (naturally occuring mutation, the mutant is resistant to warfarin, but not to difenacoum, no synthesis of no 2-OH-vitamin K1 or 3-OH-vitamin K1); Homo sapiens [Matagrin 2013]
- L120Q/L128Q/Y139C/Y139F/Y139S (site-directed mutagenesis); Rattus norvegicus [Hodroge 2011]
- L128Q (mutant shows moderately reduced VKOR activity (about 60% compared to wild type protein) and is resistant to warfarin inhibition to a variable degree); Rattus norvegicus [Rost 2009]
- L128Q (naturally occuring mutant, resitant to warfarin and other anticoagulants); Rattus norvegicus [Hodroge 2011]
- L128Q (naturally occuring mutant, the mutant rat is resistant to some anticoagulants); Rattus norvegicus [Hodroge 2011]
- L128Q (naturally occuring mutation, no synthesis of no 2-OH-vitamin K1 or 3-OH-vitamin K1); Homo sapiens [Matagrin 2013]
- L128R (VKOR activity is reduced to 5.2% of the activity of the wild-type enzyme); Homo sapiens [Rost 2004]
- L128R (naturally occuring mutation, located within the last TMD near VKOR's active site, the mutation causes a fold increased IC50 value for warfarin inhibition, while the inhibition potency of inhibitor VK-M-COT to the warfarin-resistant VKOR mutation is similar to that of wild-type VKOR); Homo sapiens [Chen 2021]
- L128R (site-directed mutagenesis, the mutant is resistant to warfarin and oral anti-coagulants); Homo sapiens [Fregin 2013]
- L128R (the IC50 ratio of wild-type to mutant enzyme is 49.7); Homo sapiens [Czogalla 2013]
- L128S (mutant shows about 20% relative VKOR activity as compared to the wild type enzyme); Mus musculus [Rost 2009]
- L27V (the IC50 ratio of wild-type to mutant enzyme is 2.5); Homo sapiens [Czogalla 2013]
- N77S (the IC50 ratio of wild-type to mutant enzyme is 5.3); Homo sapiens [Czogalla 2013]
- N77Y (the IC50 ratio of wild-type to mutant enzyme is 3.9); Homo sapiens [Czogalla 2013]
- N80G (site-directed mutagenesis, the nonconservative mutant is predicted to be inactive by molecular modeling analyses, molecular docking of vitK1E to the N80G mutant. The N80G mutation induces a loss of hydrogen bonds to S52 and S81, leading vitK1E to rotate away from C135); Homo sapiens [Chatron 2020]
- R12W (mutant shows about 35% relative VKOR activity as compared to the wild type enzyme); Mus musculus [Rost 2009]
- R33G (site-directed mutagenesis, the mutation close to the transmembrane domain 1 leads to altered membrane topology compared to the wild-type enzyme); Homo sapiens [Tie 2012]
- R33P (VKOR activity of the Arg33Pro variant is reduced to 42% of wild type activity); Rattus norvegicus [Rost 2009]
- R35G (site-directed mutagenesis, the mutation close to the transmembrane domain 1 leads to altered membrane topology compared to the wild-type enzyme); Homo sapiens [Tie 2012]
- R37G (site-directed mutagenesis, the mutation close to the transmembrane domain 1 leads to altered membrane topology compared to the wild-type enzyme); Homo sapiens [Tie 2012]
- R58G (VKOR activity is reduced to 20.6% of the activity of the wild-type enzyme); Homo sapiens [Rost 2004]
- R58G (mutant shows about 40% relative VKOR activity as compared to the wild type enzyme); Mus musculus [Rost 2009]
- R58G (naturally occuring mutant); Homo sapiens [Van Horn 2013]
- R58G (the IC50 ratio of wild-type to mutant enzyme is 3.4); Homo sapiens [Czogalla 2013]
- R61L (mutant shows about 50% relative VKOR activity as compared to the wild type enzyme); Mus musculus [Rost 2009]
- R98W (VKOR activity is reduced to 8.9% of the activity of the wild-tyoe enzyme); Homo sapiens [Rost 2004]
- R98W (two patients suffering from combined deficiency of vitamin K-dependent clotting factors type 2 possess a R98W substitution at the presumed cytoplasmic end of TM alpha-helix 2 of vitamin-K-epoxide reductase. Because the residue is far-removed from the proposed active site its mutation is, therefore assumed to disrupt VKORC1 structure or VKOR complex assembly rather than catalysis); Homo sapiens [Goodstadt 2004]
- S52L (the IC50 ratio of wild-type to mutant enzyme is 7.4); Homo sapiens [Czogalla 2013]
- S53W (the IC50 ratio of wild-type to mutant enzyme is 5.7); Homo sapiens [Czogalla 2013]
- S56F (the IC50 ratio of wild-type to mutant enzyme is 6.8); Homo sapiens [Czogalla 2013]
- S57A (the mutation eliminates VKOR activity); Homo sapiens [Berkner 2008]
- S7R (site-directed mutagenesis, the mutant shows altered membrane topology compared to the wild-type enzyme); Homo sapiens [Tie 2012]
- T5808G (naturally occuring single nucleotide polymorphism); Homo sapiens [Rettie 2006]
- V29L (VKOR activity is reduced to 96.6% of the activity of the wild-type enzyme.Above 0.02 mM warfarin the mutant enzyme retains higher VKOR activity than the wild-type enzyme); Homo sapiens [Rost 2004]
- V29L (site-directed mutagenesis, the mutant is resistant to warfarin and oral anti-coagulants); Homo sapiens [Fregin 2013]
- V29L (the IC50 ratio of wild-type to mutant enzyme is 5.5); Homo sapiens [Czogalla 2013]
- V45A (VKOR activity is reduced to 23% of the activity of the wild-type enzyme); Homo sapiens [Rost 2004]
- V45A (site-directed mutagenesis, the mutant is resistant to warfarin and oral anti-coagulants); Homo sapiens [Fregin 2013]
- V45A (the IC50 ratio of wild-type to mutant enzyme is 6.2); Homo sapiens [Czogalla 2013]
- V54L (the IC50 ratio of wild-type to mutant enzyme is 4.5); Homo sapiens [Czogalla 2013]
- V66G (the IC50 ratio of wild-type to mutant enzyme is 2.8); Homo sapiens [Czogalla 2013]
- V66M (mutation is responsible for warfarin resistance phenotype); Homo sapiens [Harrington 2005]
- V66M (naturally occuring VKORC1 mutant showing warfarin-resistance, patients with this mutation need a very high dosage of anticoagulants in therapy, overview); Homo sapiens [Harrington 2005]
- V66M (the IC50 ratio of wild-type to mutant enzyme is 5.4); Homo sapiens [Czogalla 2013]
- W57A (the mutation eliminates VKOR activity); Homo sapiens [Berkner 2008]
- W59C (the IC50 ratio of wild-type to mutant enzyme is 7.6); Homo sapiens [Czogalla 2013]
- W59G (the single nucleotide polymorphism T175G in gene VKORC1 causes 4-hydroxycoumarin derivative-resistance); Mus musculus domesticus [Lasseur 2006]
- W59L (the IC50 ratio of wild-type to mutant enzyme is 75.2); Homo sapiens [Czogalla 2013]
- W59R (mutant shows 16% residual VKOR activity); Rattus norvegicus [Rost 2009]
- W59R (naturally occuring mutation, located in the loop region between TMD1 and TMD2, the mutation causes a fold increased IC50 value for warfarin inhibition, while the inhibition potency of inhibitor VK-M-COT to the warfarin-resistant VKOR mutation is similar to that of wild-type VKOR); Homo sapiens [Chen 2021]
- W59R (the IC50 ratio of wild-type to mutant enzyme is 17.5); Homo sapiens [Czogalla 2013]
- W59R/W59C/W59L (naturally occuring mutant); Homo sapiens [Van Horn 2013]
- Y139C (VKOR activity is reduced to 48% of the activity of the wild-type enzyme. Above 0.02 mM warfarin the mutant enzyme retains higher VKOR activity than the wild-type enzyme); Homo sapiens [Rost 2004]
- Y139C (mutant shows about 30% relative VKOR activity as compared to the wild type enzyme); Mus musculus [Rost 2009]
- Y139C (mutant shows moderately reduced VKOR activity (about 60% compared to wild type protein) and is resistant to warfarin inhibition to a variable degree); Rattus norvegicus [Rost 2009]
- Y139C (naturally occuring mutant, resitant to warfarin and other anticoagulants); Rattus norvegicus [Hodroge 2011]
- Y139C (naturally occuring mutant, the mutant rat is resistant to some anticoagulants); Rattus norvegicus [Hodroge 2011]
- Y139C (naturally occuring mutation, the mutant is resistant to warfarin, but not to difenacoum, additional synthesis of 3-hydroxyvitamin K1); Homo sapiens [Matagrin 2013]
- Y139C (site-directed mutagenesis, the mutation dramatically affects the vitamin K epoxide reductase activity); Homo sapiens [Matagrin 2013]
- Y139C (warfarin-resistant mutant); Rattus norvegicus [Tie 2008]
- Y139F (highly resistant to warfarin and increased resistance to further anticoagulants); Rattus norvegicus [Lasseur 2007]
- Y139F (naturally occuring mutant, resitant to warfarin and other anticoagulants); Rattus norvegicus [Hodroge 2011]
- Y139F (naturally occuring mutant, the mutant rat is resistant to some anticoagulants); Rattus norvegicus [Hodroge 2011]
- Y139F (naturally occuring mutation, located within the last TMD near VKOR's active site, the mutation causes a fold increased IC50 value for warfarin inhibition, while the inhibition potency of inhibitor VK-M-COT to the warfarin-resistant VKOR mutation is similar to that of wild-type VKOR); Homo sapiens [Chen 2021]
- Y139F (naturally occuring mutation, the mutant is resistant to warfarin, but not to difenacoum, additional synthesis of 3-hydroxyvitamin K1); Homo sapiens [Matagrin 2013]
- Y139F (the mutant is warfarin insensitive and shows altered membrane topology compared to the wild-type enzyme); Homo sapiens [Tie 2012]
- Y139F (the mutation mediates resistance towards chlorophacinone and bromadiolone); Rattus norvegicus [Grandemange 2009]
- Y139F (the natural occuring mutation confers resistance to enzyme inhibitor warfarin, the mutant rats do not show vitamin K deficiency); Rattus norvegicus [Lasseur 2005]
- Y139F (warfarin-resistant mutant); Rattus norvegicus [Tie 2008]
- Y139S (mutant shows moderately reduced VKOR activity and is resistant to warfarin inhibition to a variable degree); Rattus norvegicus [Rost 2009]
- Y139S (naturally occuring mutant, resitant to warfarin and other anticoagulants); Rattus norvegicus [Hodroge 2011]
- Y139S (naturally occuring mutant, the mutant rat is resistant to some anticoagulants); Rattus norvegicus [Hodroge 2011]
- Y139S (naturally occuring mutation, the mutant is resistant to warfarin, but not to difenacoum, additional synthesis of 3-hydroxyvitamin K1); Homo sapiens [Matagrin 2013]
- Y139S (site-directed mutagenesis, the mutation dramatically affects the vitamin K epoxide reductase activity, additional production of 3-hydroxyvitamin K1 in the mutant); Homo sapiens [Matagrin 2013]
- Y139S (warfarin-resistant mutant); Rattus norvegicus [Tie 2008]
- Y39N (mutant shows about 30% relative VKOR activity as compared to the wild type enzyme); Rattus norvegicus [Rost 2009]

Subunits:
- VKOR complex structure, overview; Mus musculus, Rattus norvegicus [Oldenburg 2006]
- complex of at least two components, one possesing catalytic activity for the conversion of vitamin K 2,3-epoxide, second component contains the binding site for the exogenous (DTT) and endogenous disulphide reductant, this thiol-disulfide redox centre is also the site of warfarin binding; Rattus norvegicus [Begent 2001]
- the VKOR enzyme complex contains protein disulfide reductase, PDI, and VKORC1 as tightly associated subunits, complex organization and structure, overview, VKORC! is a highly hydrophobic protein; Rattus norvegicus [Wajih 2006]
- the enzyme can form disulfide-linked oligomers; Homo sapiens [Sinhadri 2017]
- the enzyme possesses a dicoumarol binding hydrophobic sequence motif TYA, VKOR complex structure, overview; Homo sapiens [Oldenburg 2006]
- x * 18000; Homo sapiens [Oldenburg 2006]
- x * 21000, recombinant enzyme, SDS-PAGE; Homo sapiens [Chu 2006]

References:
[Begent 2001] Begent, L.A.; Hill, A.P.; Steventon, G.B.; Hutt, A.J.; Pallister, C.J.; Cowell, D.C. Characterization and purification of the vitamin K1 2,3 epoxide reductase system from rat liver (2001), J. Pharm. Pharmacol., 53, 481-486.
[Rost 2004] Rost, S.; Fregin, A.; Ivaskevicius, V.; Conzelmann, E.; Hortnagel, K.; Pelz, H.J.; Lappegard, K.; Seifried, E.; Scharrer, I.; Tuddenham, E.G.; Müller, C.R.; Strom, T.M.; Oldenburg, J. Mutations in VKORC1 cause warfarin resistance and multiple coagulation factor deficiency type 2 (2004), Nature, 427, 537-541.
[Harrington 2005] Harrington, D.J.; Underwood, S.; Morse, C.; Shearer, M.J.; Tuddenham, E.G.; Mumford, A.D. Pharmacodynamic resistance to warfarin associated with a Val66Met substitution in vitamin K epoxide reductase complex subunit 1 (2005), Thromb. Haemost., 93, 23-26.
[Goodstadt 2004] Goodstadt, L.; Ponting, C.P. Vitamin K epoxide reductase: homology, active site and catalytic mechanism (2004), Trends Biochem. Sci., 29, 289-292.
[Oldenburg 2006] Oldenburg, J.; Bevans, C.G.; Mueller, C.R.; Watzka, M. Vitamin K epoxide reductase complex subunit 1 (VKORC1): the key protein of the vitamin K cycle (2006), Antioxid. Redox Signal., 8, 347-353.
[Larramendy-Gozalo 2006] Larramendy-Gozalo, C.; Yang, J.Q.; Verstuyft, C.; Bodin, L.; Dubert, L.; Zhang, Y.; Xu, C.; Fan, L.; Jaillon, P.; Becquemont, L. Genetic polymorphism of vitamin K epoxide reductase (VKORC1) 1173C>T in a Chinese and a Caucasian population (2006), Basic Clin. Pharmacol. Toxicol., 98, 611-613.
[Oldenburg 2005] Oldenburg, J. VKORC1: The little big protein (2005), Blood, 106, 3683-3684.
[Sun 2005] Sun, Y.M.; Jin, D.Y.; Camire, R.M.; Stafford, D.W. Vitamin K epoxide reductase significantly improves carboxylation in a cell line overexpressing factor X (2005), Blood, 106, 3811-3815.
[Rettie 2006] Rettie, A.E.; Farin, F.M.; Beri, N.G.; Srinouanprachanh, S.L.; Rieder, M.J.; Thijssen, H.H. A case study of acenocoumarol sensitivity and genotype-phenotype discordancy explained by combinations of polymorphisms in VKORC1 and CYP2C9 (2006), Br. J. Clin. Pharmacol., 62, 617-620.
[Lasseur 2005] Lasseur, R.; Longin-Sauvageon, C.; Videmann, B.; Billeret, M.; Berny, P.; Benoit, E. Warfarin resistance in a french strain of rats (2005), J. Biochem. Mol. Toxicol., 19, 379-385.
[Lasseur 2006] Lasseur, R.; Grandemange, A.; Longin-Sauvageon, C.; Berny, P.; Benoit, E. Heterogeneity of the coumarin anticoagulant targeted vitamin K epoxide reduction system. Study of kinetic parameters in susceptible and resistant mice (Mus musculus domesticus) (2006), J. Biochem. Mol. Toxicol., 20, 221-229.
[Wajih 2006] Wajih, N.; Hutson, S.M.; Wallin, R. Disulfide dependent protein folding is linked to operation of the vitamin K cycle in the endoplasmic reticulum: A protein disulfide isomerase-VKORC1 redox enzyme complex appears to be responsible for vitamin K1 2,3-epoxide reduction (2006), J. Biol. Chem., 282, 2626-2635.
[Hatch 2006] Hatch, E.; Sconce, E.A.; Daly, A.K.; Kamali, F. A rapid genotyping method for the vitamin K epoxide reductase complex subunit 1 (VKORC1) gene (2006), J. Thromb. Haemost., 4, 1158-1159.
[Wang 2005] Wang, Y.; Zhen, Y.; Shi, Y.; Chen, J.; Zhang, C.; Wang, X.; Yang, X.; Zheng, Y.; Liu, Y.; Hui, R. Vitamin K epoxide reductase: a protein involved in angiogenesis (2005), Mol. Cancer Res., 3, 317-323.
[Chu 2006] Chu, P.H.; Huang, T.Y.; Williams, J.; Stafford, D.W. Purified vitamin K epoxide reductase alone is sufficient for conversion of vitamin K epoxide to vitamin K and vitamin K to vitamin KH2 (2006), Proc. Natl. Acad. Sci. USA, 103, 19308-19313.
[Jin 2007] Jin, D.Y.; Tie, J.K.; Stafford, D.W. The conversion of vitamin K epoxide to vitamin K quinone and vitamin K quinone to vitamin K hydroquinone uses the same active site cysteines (2007), Biochemistry, 46, 7279-7283.
[Wang 2008] Wang, D.; Chen, H.; Momary, K.M.; Cavallari, L.H.; Johnson, J.A.; Sadee, W. Regulatory polymorphism in vitamin K epoxide reductase complex subunit 1 (VKORC1) affects gene expression and warfarin dose requirement (2008), Blood, 112, 1013-1021.
[Ainle 2008] Ainle, F.N.; Mumford, A.; Tallon, E.; McCarthy, D.; Murphy, K. A vitamin K epoxide reductase complex subunit 1 mutation in an Irish patient with warfarin resistance (2008), Ir. J. Med. Sci., 177, 159-161.
[Lasseur 2007] Lasseur, R.; Grandemange, A.; Longin-Sauvageon, C.; Berny, P.; Benoit, E. Comparison of the inhibition effect of different anticoagulants on vitamin K epoxide reductase activity from warfarin-susceptible and resistant rat (2007), Pestic. Biochem. Physiol., 88, 203-208.
[Rost 2009] Rost, S.; Pelz, H.J.; Menzel, S.; MacNicoll, A.D.; Leon, V.; Song, K.J.; Jaekel, T.; Oldenburg, J.; Mueller, C.R. Novel mutations in the VKORC1 gene of wild rats and mice--a response to 50 years of selection pressure by warfarin? (2009), BMC Genet., 10, 4-4.
[Oner Ozgon 2008] Oner Ozgon, G.; Langaee, T.Y.; Feng, H.; Buyru, N.; Ulutin, T.; Hatemi, A.C.; Siva, A.; Saip, S.; Johnson, J.A. VKORC1 and CYP2C9 polymorphisms are associated with warfarin dose requirements in Turkish patients (2008), Eur. J. Clin. Pharmacol., 64, 889-894.
[Crosier 2009] Crosier, M.D.; Peter, I.; Booth, S.L.; Bennett, G.; Dawson-Hughes, B.; Ordovas, J.M. Association of sequence variations in vitamin K epoxide reductase and gamma-glutamyl carboxylase genes with biochemical measures of vitamin K status (2009), J. Nutr. Sci. Vitaminol., 55, 112-119.
[Grandemange 2009] Grandemange, A.; Kohn, M.H.; Lasseur, R.; Longin-Sauvageon, C.; Berny, P.; Benoit, E. Consequences of the Y139F Vkorc1 mutation on resistance to AVKs: in-vivo investigation in a 7th generation of congenic Y139F strain of rats (2009), Pharmacogenet. Genomics, 19, 742-750.
[Tie 2008] Tie, J.K.; Stafford, D.W. Structure and function of vitamin K epoxide reductase (2008), Vitam. Horm., 78, 103-130.
[Berkner 2008] Berkner, K.L. Vitamin K-dependent carboxylation (2008), Vitam. Horm., 78, 131-156.
[Rishavy 2011] Rishavy, M.A.; Usubalieva, A.; Hallgren, K.W.; Berkner, K.L. Novel insight into the mechanism of the vitamin K oxidoreductase (VKOR): electron relay through Cys43 and Cys51 reduces VKOR to allow vitamin K reduction and facilitation of vitamin K-dependent protein carboxylation (2011), J. Biol. Chem., 286, 7267-7278.
[Hodroge 2011] Hodroge, A.; Longin-Sauvageon, C.; Fourel, I.; Benoit, E.; Lattard, V. Biochemical characterization of spontaneous mutants of rat VKORC1 involved in the resistance to antivitamin K anticoagulants (2011), Arch. Biochem. Biophys., 515, 14-20.
[Van Horn 2013] Van Horn, W.D. Structural and functional insights into human vitamin K epoxide reductase and vitamin K epoxide reductase-like1 (2013), Crit. Rev. Biochem. Mol. Biol., 48, 357-372.
[Matagrin 2013] Matagrin, B.; Hodroge, A.; Montagut-Romans, A.; Andru, J.; Fourel, I.; Besse, S.; Benoit, E.; Lattard, V. New insights into the catalytic mechanism of vitamin K epoxide reductase (VKORC1) - The catalytic properties of the major mutations of rVKORC1 explain the biological cost associated to mutations (2013), FEBS Open Bio, 3, 144-150.
[Tie 2012] Tie, J.K.; Jin, D.Y.; Stafford, D.W. Human vitamin K epoxide reductase and its bacterial homologue have different membrane topologies and reaction mechanisms (2012), J. Biol. Chem., 287, 33945-33955.
[Tie 2013] Tie, J.K.; Jin, D.Y.; Tie, K.; Stafford, D.W. Evaluation of warfarin resistance using TALENs-mediated vitamin K epoxide reductase knockout HEK293 cells (2013), J. Thromb. Haemost., 11, 1556-1564.
[Fregin 2013] Fregin, A.; Czogalla, K.J.; Gansler, J.; Rost, S.; Taverna, M.; Watzka, M.; Bevans, C.G.; Mueller, C.R.; Oldenburg, J. A new cell culture-based assay quantifies vitamin K 2,3-epoxide reductase complex subunit 1 function and reveals warfarin resistance phenotypes not shown by the dithiothreitol-driven VKOR assay (2013), J. Thromb. Haemost., 11, 872-880.
[Jaenecke 2015] Jaenecke, F.; Friedrich-Epler, B.; Parthier, C.; Stubbs, M.T. Membrane composition influences the activity of in vitro refolded human vitamin K epoxide reductase (2015), Biochemistry, 54, 6454-6461 .
[Czogalla 2013] Czogalla, K.J.; Biswas, A.; Wendeln, A.C.; Westhofen, P.; Müller, C.R.; Watzka, M.; Oldenburg, J. Human VKORC1 mutations cause variable degrees of 4-hydroxycoumarin resistance and affect putative warfarin binding interfaces (2013), Blood, 122, 2743-2750 .
[Luong 2017] Luong, T.T.; Reardon-Robinson, M.E.; Siegel, S.D.; Ton-That, H. Reoxidation of the thiol-disulfide oxidoreductase MdbA by a bacterial vitamin K epoxide reductase in the biofilm-forming actinobacterium actinomyces oris (2017), J. Bacteriol., 199, e00817-16 .
[Shen 2017] Shen, G.; Cui, W.; Zhang, H.; Zhou, F.; Huang, W.; Liu, Q.; Yang, Y.; Li, S.; Bowman, G.R.; Sadler, J.E.; Gross, M.L.; Li, W. Warfarin traps human vitamin K epoxide reductase in an intermediate state during electron transfer (2017), Nat. Struct. Mol. Biol., 24, 69-76 .
[Sinhadri 2017] Sinhadri, B.C.S.; Jin, D.Y.; Stafford, D.W.; Tie, J.K. Vitamin K epoxide reductase and its paralogous enzyme have different structures and functions (2017), Sci. Rep., 7, 17632 .
[Chatron 2020] Chatron, N.; Abi Khalil, R.; Benoit, E.; Lattard, V. Structural investigation of the vitamin K epoxide reductase (VKORC1) binding site with vitamin K (2020), Biochemistry, 59, 1351-1360.
[Wu 2018] Wu, S.; Chen, X.; Jin, D.Y.; Stafford, D.W.; Pedersen, L.G.; Tie, J.K. Warfarin and vitamin K epoxide reductase a molecular accounting for observed inhibition (2018), Blood, 132, 647-657.
[Chen 2021] Chen, X.; Liu, Y.; Furukawa, N.; Jin, D.Y.; Paul Savage, G.; Stafford, D.W.; Suhara, Y.; Williams, C.M.; Tie, J.K. A novel vitamin K derived anticoagulant tolerant to genetic variations of vitamin K epoxide reductase (2021), J. Thromb. Haemost., 19, 689-700.